NOTCH3 (notch 3)
Signalling relations curated in SPIKE. Organism: Homo sapiens.

Member of: NOTCH (family)
Interacts with: NCK1 [PMID 17474147]; JAG1 [PMID 11006133]; JAG2 (IP) [PMID 11006133, 16713569]; ABL1 [PMID 17474147]; RBPJ [PMID 11518718]; MAML2 [PMID 12370315]; SNW1 [PMID 11404076]; PSEN1 [PMID 11518718]; PSEN2 [PMID 11518718]; KAT2B [PMID 11404076]; MAML3 [PMID 12370315]; MAML1 [PMID 11101851]; DLL1 [PMID 11006133]